Highlights from this issue
Highlights from this issue. Andriy Nemchenko. Autophagy. 2012 Jul 1;8(7):1004-1005. PMC3429538, F5

Autophagy is induced through the ROS-TP53-DRAM1 pathway in response to mitochondrial protein synthesis inhibition

Possible Homo sapiens genes, matched automatically to the figure's text: ERAL1, TP53, DRAM1
